PQQ Cofactor
Rattus norvegicus, Comparative Toxicogenomics Database, MeSH D045542

PQQ Cofactor results in increased expression of mRNA:
- Acox1, Ppargc1a, Tfam (PMID 25843018)

PQQ Cofactor results in increased activity of protein:
- Cat, Sod2 (PMID 25843018)

PQQ Cofactor results in decreased expression of mRNA:
- Fasn (PMID 25843018)

Interactions in context:
- PQQ Cofactor inhibits the reaction [Diethylhexyl Phthalate results in increased expression of ATM mRNA] (PMID 28115068)
- PQQ Cofactor inhibits the reaction [Rotenone results in increased activity of CASP3 protein] (PMID 27108097)
- PQQ Cofactor inhibits the reaction [Rotenone results in decreased activity of CAT protein] (PMID 25843018)
- PQQ Cofactor inhibits the reaction [Rotenone results in decreased expression of DNM1L mRNA] (PMID 30240821)
- PQQ Cofactor inhibits the reaction [Rotenone results in decreased expression of GCLC mRNA] (PMID 26276080)
- PQQ Cofactor inhibits the reaction [Rotenone results in decreased expression of HMOX1 mRNA] (PMID 26276080)
- PQQ Cofactor inhibits the reaction [Rotenone results in decreased expression of MFN2 mRNA] (PMID 30240821)
- NDUFS1 mRNA results in increased susceptibility to PQQ Cofactor (PMID 27108097)
- PQQ Cofactor inhibits the reaction [Rotenone results in decreased expression of NDUFS1 mRNA] (PMID 26276080, 27108097)
- PQQ Cofactor inhibits the reaction [Rotenone results in decreased expression of NDUFS2 mRNA] (PMID 26276080)
- PQQ Cofactor inhibits the reaction [Rotenone results in decreased expression of NDUFS3 mRNA] (PMID 26276080)
- NDUFS4 mRNA results in increased susceptibility to PQQ Cofactor (PMID 27108097)
- PQQ Cofactor inhibits the reaction [Rotenone results in decreased expression of NDUFS4 mRNA] (PMID 26276080, 27108097)
- PQQ Cofactor inhibits the reaction [Rotenone results in decreased expression of PPARGC1A mRNA] (PMID 30240821)
- PQQ Cofactor inhibits the reaction [Rotenone results in decreased expression of PPARGC1A protein] (PMID 30240821)
- PQQ Cofactor promotes the reaction [Rotenone results in increased expression of PPARGC1A mRNA] (PMID 25843018)
- PQQ Cofactor inhibits the reaction [Rotenone results in decreased expression of SLC18A2 protein] (PMID 26276080)
- PQQ Cofactor inhibits the reaction [Rotenone results in decreased activity of SOD2 protein] (PMID 25843018)
- PQQ Cofactor inhibits the reaction [Rotenone results in decreased expression of TFAM mRNA] (PMID 30240821)
- PQQ Cofactor inhibits the reaction [Rotenone results in decreased expression of TFAM protein] (PMID 30240821)
- PQQ Cofactor inhibits the reaction [Rotenone results in decreased expression of TH protein] (PMID 26276080, 27108097)

Effects on cell and tissue processes:
- PQQ Cofactor inhibits the reaction [Diethylhexyl Phthalate results in increased cellular response to DNA damage stimulus], in Pancreas, Cell Line (PMID 28115068)
- PQQ Cofactor inhibits the reaction [Diethylhexyl Phthalate results in decreased glutathione biosynthetic process], in Pancreas, Cell Line (PMID 28115068)
- PQQ Cofactor affects glutathione metabolic process, in Liver (PMID 25843018)
- [PQQ Cofactor affects glutathione metabolic process] which results in increased abundance of Glutathione, in Liver (PMID 25843018)
- PQQ Cofactor inhibits the reaction [Rotenone affects glutathione metabolic process], in Liver (PMID 25843018)
- PQQ Cofactor inhibits the reaction [Rotenone affects glutathione metabolic process], in Pars Compacta (PMID 27108097)
- PQQ Cofactor inhibits the reaction [[Rotenone affects glutathione metabolic process] which results in decreased abundance of Glutathione], in Liver (PMID 25843018)
- PQQ Cofactor inhibits the reaction [[Rotenone affects glutathione metabolic process] which results in decreased abundance of Glutathione], in Pars Compacta (PMID 27108097)
- PQQ Cofactor inhibits the reaction [Rotenone results in increased glutathione metabolic process], in Mesencephalon (PMID 26276080)
- PQQ Cofactor inhibits the reaction [[Rotenone results in increased glutathione metabolic process] which results in decreased abundance of Glutathione], in Mesencephalon (PMID 26276080)
- PQQ Cofactor inhibits the reaction [Diethylhexyl Phthalate results in increased lipid catabolic process], in Pancreas, Cell Line (PMID 28115068)
- PQQ Cofactor results in increased lipid homeostasis, in Liver (PMID 25843018)
- PQQ Cofactor results in increased lipid homeostasis, in Plasma (PMID 25843018)
- [PQQ Cofactor results in increased lipid homeostasis] which results in decreased abundance of Cholesterol, in Liver (PMID 25843018)
- [PQQ Cofactor results in increased lipid homeostasis] which results in decreased abundance of Cholesterol, in Plasma (PMID 25843018)
- [PQQ Cofactor results in increased lipid homeostasis] which results in decreased abundance of Triglycerides, in Liver (PMID 25843018)
- [PQQ Cofactor results in increased lipid homeostasis] which results in decreased abundance of Triglycerides, in Plasma (PMID 25843018)
- PQQ Cofactor inhibits the reaction [Rotenone results in increased lipid oxidation], in Mesencephalon (PMID 26276080)
- PQQ Cofactor inhibits the reaction [Rotenone results in increased lipid oxidation], in Liver (PMID 25843018)
- PQQ Cofactor inhibits the reaction [[Rotenone results in increased lipid oxidation] which results in increased abundance of Malondialdehyde], in Mesencephalon (PMID 26276080)
- PQQ Cofactor inhibits the reaction [[Rotenone results in increased lipid oxidation] which results in increased abundance of Malondialdehyde], in Liver (PMID 25843018)
- PQQ Cofactor results in decreased lipid oxidation, in Liver (PMID 25843018)
- PQQ Cofactor results in decreased lipid oxidation, in Colon (PMID 25843018)
- [PQQ Cofactor results in decreased lipid oxidation] which results in decreased abundance of Malondialdehyde, in Liver (PMID 25843018)
- [PQQ Cofactor results in decreased lipid oxidation] which results in decreased abundance of Malondialdehyde, in Colon (PMID 25843018)
- PQQ Cofactor inhibits the reaction [Rotenone promotes the reaction [Apomorphine results in increased musculoskeletal movement]] (PMID 27108097)
- PQQ Cofactor inhibits the reaction [Rotenone results in increased positive regulation of cell death], in Astrocytes, Cell Line, Tumor (PMID 26276080)
- PQQ Cofactor inhibits the reaction [Rotenone results in increased positive regulation of microtubule depolymerization], in Embryo, Mammalian, Mesencephalon, Neurons, Cells, Cultured (PMID 27108097)
- PQQ Cofactor inhibits the reaction [Rotenone results in decreased positive regulation of mitochondrial membrane potential], in Embryo, Mammalian, Mesencephalon, Neurons, Cells, Cultured (PMID 27108097)
- NDUFS1 mRNA promotes the reaction [PQQ Cofactor inhibits the reaction [Rotenone results in increased positive regulation of neuron apoptotic process]], in Embryo, Mammalian, Mesencephalon, Neurons, Cells, Cultured (PMID 27108097)
- NDUFS4 mRNA promotes the reaction [PQQ Cofactor inhibits the reaction [Rotenone results in increased positive regulation of neuron apoptotic process]], in Embryo, Mammalian, Mesencephalon, Neurons, Cells, Cultured (PMID 27108097)
- PQQ Cofactor inhibits the reaction [Rotenone results in increased positive regulation of neuron apoptotic process], in Embryo, Mammalian, Mesencephalon, Neurons, Cells, Cultured (PMID 27108097)
- PQQ Cofactor inhibits the reaction [Rotenone results in increased positive regulation of neuron apoptotic process], in Pars Compacta (PMID 27108097)
- PQQ Cofactor inhibits the reaction [Rotenone results in increased positive regulation of neuron death], in Pars Compacta, Neurons (PMID 26276080)
- PQQ Cofactor inhibits the reaction [Rotenone results in increased positive regulation of reactive oxygen species biosynthetic process], in Embryo, Mammalian, Mesencephalon, Neurons, Cells, Cultured (PMID 27108097)
- PQQ Cofactor results in increased positive regulation of response to oxidative stress, in Pars Compacta (PMID 27108097)
- PQQ Cofactor results in increased positive regulation of response to oxidative stress, in Embryo, Mammalian, Mesencephalon, Neurons, Cells, Cultured (PMID 27108097)
- PQQ Cofactor results in increased positive regulation of succinate dehydrogenase activity, in Mitochondria, Liver (PMID 25843018)
- PQQ Cofactor inhibits the reaction [Rotenone results in decreased positive regulation of superoxide dismutase activity], in Mesencephalon (PMID 26276080)
- PQQ Cofactor inhibits the reaction [Rotenone results in decreased positive regulation of superoxide dismutase activity], in Liver (PMID 25843018)
- PQQ Cofactor inhibits the reaction [Rotenone results in decreased positive regulation of superoxide dismutase activity], in Pars Compacta (PMID 27108097)
- PQQ Cofactor results in increased positive regulation of superoxide dismutase activity, in Liver (PMID 25843018)
- PQQ Cofactor results in increased positive regulation of superoxide dismutase activity, in Colon (PMID 25843018)
- PQQ Cofactor inhibits the reaction [Diethylhexyl Phthalate results in increased reactive oxygen species biosynthetic process], in Pancreas, Cell Line (PMID 28115068)
- PQQ Cofactor inhibits the reaction [Diethylhexyl Phthalate affects regulation of mitochondrial membrane potential], in Pancreas, Cell Line (PMID 28115068)
- PQQ Cofactor inhibits the reaction [Diethylhexyl Phthalate results in decreased superoxide dismutase activity], in Pancreas, Cell Line (PMID 28115068)
